# NUCKS1
Type: protein
Organism: Homo sapiens
Identifier: Q9H1E3
Protein name: Nuclear ubiquitous casein and cyclin-dependent kinase substrate 1

Curated causal relations that act on it:
- CDK1 (Cyclin-dependent kinase 1) down-regulates the activity of NUCKS1 by phosphorylation at Ser181 (LKATVTPsPVKGKGK).
  Evidence (PMID 12413487; in vitro): putative phosphorylation site for Cdk1 is present in the DNA-binding domain peptide. This site, corresponding to Ser 181 in the NUCKS primary structure, is phosphorylated in vitro by Cdk1 with a Km of approximately 35 μM [7]. Phosphorylation of Ser 181 in the synthetic, DNA-binding domain peptide reduces its affinity for DNA-by 100%.